Visual signal transduction: Cones

Organism: Homo sapiens
Source: NCI-Nature Pathway Interaction Database cone_pathway

Steps (the source gives no order; links and order are inferred where one step's product is used by another), forming a cycle whose starting point here is arbitrary:

Reaction 1: Complex assembly
Reaction: PDE6H/GNAT2/GTP {active} + PDE6C {active} => GNAT2/GDP {inactive} + Cone PDE6 {active} + Phosphate
Catalysed by: RGS9-1/Gbeta5/R9AP
Where:
  PDE6H/GNAT2/GTP {active} = complex of GNAT2 {active}, PDE6H, GTP
  GNAT2/GDP {inactive} = complex of GDP, GNAT2 {N-acetyl-L-methionine at 1}
  Cone PDE6 {active} = complex of PDE6H, PDE6C
  RGS9-1/Gbeta5/R9AP = complex of RGS9-1 {O-phospho-L-serine at 427, O-phospho-L-serine at 428}, R9AP (RGS9BP), Gbeta5 (GNB5)
PMID: 11601986, 15488178
Leads to: step 2, step 3

Reaction 2: Complex assembly
Reaction: Cone PDE6 {active} + GNAT2/GTP {active} => PDE6H/GNAT2/GTP {active} + PDE6C {active}
Where:
  GNAT2/GTP {active} = complex of GNAT2 {active}, GTP
PMID: 11683629, 15504722
Leads to: step 1, step 17

Reaction 3: Complex assembly
Reaction: GNAT2/GDP {inactive} + GNB3/GNGT2 => Cone Transducin {inactive}
Where:
  GNB3/GNGT2 = complex of GNB3, GNGT2
  Cone Transducin {inactive} = complex of GNB3, GNGT2, GDP, GNAT2 {N-acetyl-L-methionine at 1}
PMID: 11601986, 15488178
Leads to: step 4

Reaction 4: Complex assembly
Reaction: Cone Metarhodopsin II {active} + Cone Transducin {inactive} => Cone Metarhodopsin II/Cone Transducin {active}
Where:
  Cone Metarhodopsin II {active} = complex of all-trans-retinal, Cone pigment (S/M/L) (OPN1MW)
  Cone Metarhodopsin II/Cone Transducin {active} = complex of GNB3, all-trans-retinal, GNGT2, Cone pigment (S/M/L) (OPN1MW), GDP, GNAT2 {N-acetyl-L-methionine at 1}
Leads to: step 5

Reaction 5: Complex assembly
Reaction: Cone Metarhodopsin II/Cone Transducin {active} => Cone Metarhodopsin II {active} + GNB3/GNGT2 + GNAT2/GTP {active}
Leads to: step 6, step 2, step 4, step 13, step 14, step 3

Reaction 6: Complex assembly
Reaction: Cone Metarhodopsin II {active} => Cone pigment (S/M/L) (OPN1MW) + all-trans-retinal
Leads to: step 11, step 7

Reaction 7
Reaction: all-trans-retinal + NADPH => NADP + all-trans-retinol
Catalysed by: RDH12 [plasma membrane]
Leads to: step 8

Reaction 8
Reaction: all-trans-retinol + Lecithin => all-trans-retinylester + 2-acylglycerophosphocholine
Catalysed by: Lecithin Retinol Acyl Transferase (LRAT)
Leads to: step 9

Reaction 9
Reaction: all-trans-retinylester => 11-cis-retinol
Catalysed by: RPE65 {S-palmitoyl-L-cysteine at 231, S-palmitoyl-L-cysteine at 329, S-palmitoyl-L-cysteine at 330} [plasma membrane]
PMID: 15186777
Leads to: step 10

Reaction 10
Reaction: 11-cis-retinol => 11-cis-retinal
Catalysed by: RDH5
PMID: 15186777
Leads to: step 11

Reaction 11: Complex assembly
Reaction: Cone pigment (S/M/L) (OPN1MW) + 11-cis-retinal => Cone Visual Pigment {inactive}
Where:
  Cone Visual Pigment {inactive} = complex of Cone pigment (S/M/L) (OPN1MW), 11-cis-retinal
Leads to: step 12

Reaction 12
Reaction: Cone Visual Pigment {inactive} => Cone Metarhodopsin II {active}
Activators (+): the process absorption of light
Leads to: step 6, step 4, step 13, step 14

Reaction 13
Reaction: Cone Metarhodopsin II {active} + ATP => Cone Metarhodopsin II {inactive} + ADP
Catalysed by: GRK1 {S-farnesyl-L-cysteine}
Where:
  Cone Metarhodopsin II {inactive} = complex of all-trans-retinal, Cone pigment (S/M/L) (OPN1MW)
PMID: 12853434
Leads to: step 15

Reaction 14
Reaction: Cone Metarhodopsin II {active} + ATP => Cone Metarhodopsin II {inactive} + ADP
Catalysed by: GRK7 {S-geranylgeranyl-L-cysteine} [plasma membrane]
PMID: 16787417
Leads to: step 15

Reaction 15: Complex assembly
Reaction: Cone Metarhodopsin II {inactive} + X-Arrestin (ARR3) => Cone Metarhodopsin II/X-Arrestin {inactive}
Where:
  Cone Metarhodopsin II/X-Arrestin {inactive} = complex of all-trans-retinal, X-Arrestin (ARR3), Cone pigment (S/M/L) (OPN1MW)
PMID: 12486395
Leads to: step 16

Reaction 16: Complex assembly
Reaction: Cone Metarhodopsin II/X-Arrestin {inactive} => Cone pigment (S/M/L) (OPN1MW) + X-Arrestin (ARR3) + all-trans-retinal
PMID: 12486395
Leads to: step 15, step 11, step 7

Reaction 17
Reaction: cGMP/Cone CNG Channel {active} => GMP (4 units) + Cone CNG Channel {inactive}
Catalysed by: PDE6H/GNAT2/GTP {active} | PDE6C {active}
Where:
  cGMP/Cone CNG Channel {active} = complex of 2 CNGB3, 2 CNGA3, cGMP (4 units)
  Cone CNG Channel {inactive} = complex of 2 CNGB3, 2 CNGA3
PMID: 15790924

Reaction 18: Complex assembly
Reaction: GCAP Family/Ca ++ {inactive} [cytoplasm] => Ca2+ [cytoplasm] + GCAP Family {active}
Where:
  GCAP Family/Ca ++ {inactive} = complex of GCAP Family, Ca ++
  GCAP Family = any of GUCA1A, GUCA1C, GUCA1B
  GCAP Family {active} = any of GUCA1A, GUCA1C, GUCA1B
PMID: 12732716
Leads to: step 19, step 21

Reaction 19: Complex assembly
Reaction: GCAP Family {active} + GC1 (GUCY2D) => GC1/GCAP Family {active, form 2}
Where:
  GC1/GCAP Family {active, form 2} = complex of GC1 (GUCY2D), GCAP Family
PMID: 10407028
Leads to: step 20

Reaction 20
Reaction: GTP => cGMP
Catalysed by: GC1/GCAP Family {active, form 2}
PMID: 9571173

Reaction 21: Complex assembly
Reaction: GCAP Family {active} + GC2 (GUCY2F) => GC2/GCAP Family {active}
Where:
  GC2/GCAP Family {active} = complex of GCAP Family, GC2 (GUCY2F)
PMID: 10407028
Leads to: step 22

Reaction 22
Reaction: GTP => cGMP
Catalysed by: GC2/GCAP Family {active}
PMID: 9571173

Reaction 23: Transport
Reaction: Ca2+ [extracellular region] => Ca2+ [cytoplasm]
Catalysed by: cGMP/Cone CNG Channel {active}
PMID: 15790924

Reaction 24: Transport
Reaction: Na + (4 Units) [extracellular region] => Na + (4 Units) [cytoplasm]
Catalysed by: NCKX2 (SLC24A2)
Where:
  Na + (4 Units) = complex of 4 Na +
PMID: 12600216

Reaction 25: Transport
Reaction: Na + [extracellular region] => Na + [cytoplasm]
Catalysed by: cGMP/Cone CNG Channel {active}
PMID: 15790924

Reaction 26: Transport
Reaction: Ca2+ [extracellular region] + K + [extracellular region] => Ca2+ [cytoplasm] + K + [cytoplasm]
Catalysed by: NCKX2 (SLC24A2)
PMID: 12600216

Members (24): ARR3, CNGA3, CNGB3, GNAT2, GNB3, GNB5, GNGT2, GRK1, GRK7, GUCA1A, GUCA1B, GUCA1C, GUCY2D, GUCY2F, LRAT, OPN1MW, PDE6C, PDE6H, RDH12, RDH5, RGS9, RGS9BP, RPE65, SLC24A2